Pathway: polypeptide chain elongation
Organism: Aeromonas hydrophila subsp. hydrophila (strain ATCC 7966 / DSM 30187 / BCRC 13018 / CCUG 14551 / JCM 1027 / KCTC 2358 / NCIMB 9240 / NCTC 8049)

Class: Protein biosynthesis

Member: Elongation factor P, gene efp (AHA_3227), UniProt A0KN67
  Location: Cytoplasm
  Function: Involved in peptide bond synthesis. Stimulates efficient translation and peptide-bond synthesis on native or reconstituted 70S ribosomes in vitro. Probably functions indirectly by altering the affinity of the ribosome for aminoacyl-tRNA, thus increasing their reactivity as acceptors for peptidyl transferase.
  Evidence for the pathway: by sequence model
